Chikusetsusaponin III
KEGG glycan G00588
Also called: (Glc)2 (Xyl)1

Properties:
- Mass: 474.4
- Composition: (Glc)2 (Xyl)1

Cross-references:
- CCSD
- :
- 10500
- 12620
- 12621
- 12622
- 15436
- 15438
- 15498
- 17767
- 17886
- 22453
- 22949
- 27055
- GlyTouCan:
- G69003UC
- JCGGDB:
- JCGG-STR008160
